# 2(3H)-Furanone
KEGG compound C17602
Also called: alpha-Crotonolactone

## Properties
- Formula: C4H4O2
- Exact mass: 84.0211
- Mol weight: 84.0734

## Cross-references
- CAS: 20825-71-2
- PubChem: 96023947
- ChEBI: 38120
- NIKKAJI: J82.327I
